Tie2 Signaling

Organism: Homo sapiens
Source: Reactome R-HSA-210993

The Tie2/Tek receptor tyrosine kinase plays a pivotal role in vascular and hematopoietic development and is expressed exclusively on endothelial lineage. Tie2 interacts with a group of ligands belonging to angiopoietin family and undergoes activation.
These ligands show opposing actions, angiopoietin 1 and angiopoietin 4 stimulate the Tie2 phosphorylation and angiopoietin 2 inhibits it. Upon tyrosine phosphorylation Tie2 acts as a scaffold for various signaling proteins involved in different signal transduction cascades that can effect survival of endothelium and angiogenic sprout formation.
References, PMID: 11191051, 11969368, 9764820, 11566266

Part of: Cell surface interactions at the vascular wall

Steps, following the curated links (steps without a link are placed after those that make their inputs):

Step 1: Interaction of Tie2 with Ang1
Inputs: TEK [plasma membrane] + ANGPT1 [extracellular region]
Outputs: ANGPT1:TEK [plasma membrane]
Tie receptors and their angiopoietin ligands play a critical role in angiogenesis or blood vessel formation. They are considered to control numerous signaling pathways that are involved in diverse cellular processes, such as cell migration, proliferation, survival and reorganization of the actin cytoskeleton.
Tie (tyrosine kinase with immunoglobulin and epidermal growth factor homology domains) represents a class of receptor tyrosine kinases (RTKs) that are predominately expressed by vascular endothelial cells. The angiopoietins are a family of growth factors that are largely specific for endothelium and they bind to Tie2/Tek RTKs.
Tie2 signaling initially involves the activation of Tie2 by the interaction of angiopoietin 1. Angiopoietin interacts with the Tie2 receptor with its fibrinogen like domain (FLD). This interaction leads to the dimerization of both the receptor and the ligand, and later initiate the trans-phosphorylation of Tie2.
Where:
  ANGPT1:TEK = complex of TEK, ANGPT1
References, PMID: 11969368, 11191051, 11447223, 8980223, 11566266
Next: step 2

Step 2: Dimerization of Tie2/Ang1 complex
Inputs: 2 ANGPT1:TEK
Outputs: 2xANGPT1:TEK
Takes place in: plasma membrane
Receptor tyrosine kinase activation and signaling are typically initiated via dimerization of the receptors through homo-oligomeric ligand binding.
Angiopoietin1 may form homotrimers, but in most cases it assembles into higher-order multimers. This oligomerization is mediated by the N-ter coiled coil domain (CCD).
The binding of Ang1 oligomers to Tie2 promotes the dimerization of Tie2, which is further assisted by the interaction between the kinase domains of the receptors.
Where:
  2xANGPT1:TEK = complex of 2 ANGPT1:TEK
References, PMID: 11080633, 14749497
Next: step 3

Step 3: Trans-phosphorylation of Tie2
Inputs: 2xANGPT1:TEK [plasma membrane] + 12 ATP [cytosol]
Outputs: 12 ADP [cytosol] + Phosphorylated Tie2 in Tie2/Akt dimer [plasma membrane]
Catalysed by: ANGPT1:TEK [plasma membrane], protein tyrosine kinase activity (active unit: TEK) (EC 2.7.10.2)
The dimerization of Tie2 leads to autophosphorylation and activation of its kinase domain. There are multiple tyrosine phosphorylation sites in the Tie2 kinase domain. The phosphorylated tyrosine residues provide the interaction site for the SH2 domains of other downstream signaling molecules like PI3K, Grb2, SHP2 etc.
Where:
  Phosphorylated Tie2 in Tie2/Akt dimer = complex of 2 ANGPT1:p-5Y,S119-TEK
  ANGPT1:p-5Y,S119-TEK = complex of ANGPT1, p-5Y,S1119-TEK
  p-5Y,S1119-TEK: with O4'-phospho-L-tyrosine at 816, O4'-phospho-L-tyrosine at 992, O4'-phospho-L-tyrosine at 1102, O4'-phospho-L-tyrosine at 1108, O-phospho-L-serine at 1119, O4'-phospho-L-tyrosine at 1113
References, PMID: 12665569, 14749497, 9632797
Next: step 7, step 9, step 4, step 12, step 8, step 11, step 10

Step 4: Interaction of Tie2 and Grb2
Inputs: ANGPT1:p-5Y,S119-TEK [plasma membrane] + GRB2-1 [cytosol]
Outputs: Grb2 bound to Tie2 [plasma membrane]
Tie2/Tek provide mitogenic signals to endothelial cells by promoting the association of Grb2 to one of their phosphotyrosines. Grb2 is an adaptor protein that has been linked to activation of Ras and mitogen activated protein kinase (MAPK) cell growth signaling pathways. Grb2 also binds to the Y1102 of the kinase domain of Tie2 with one of its SH2 doamins.
Where:
  Grb2 bound to Tie2 = complex of ANGPT1:p-5Y,S119-TEK, GRB2-1
References, PMID: 11191051, 7478529, 14749497, 10521483
Next: step 5

Step 5: Interaction of SOS-1 to Tie2 bound Grb2
Inputs: Grb2 bound to Tie2 [plasma membrane] + SOS1 [cytosol]
Outputs: SOS-1 bound to Tie2:Grb2 [plasma membrane]
Grb2 binds directly to autophosphorylated Tie2 receptor. GRB2 also contains two SH3 domains, which bring various ligands to the sites of active signaling. One of the SH3 domains on Tie2-bound Grb2 recruits SOS1, an activating nucleotide exchange factor for Ras. This interaction of Sos1 to Grb2 brings Sos1 towards Ras molecules leading to Ras activation. Ras is implicated in the MAP kinase cascade, a pathway in cell growth stimulation, migration and differentiation.
Where:
  SOS-1 bound to Tie2:Grb2 = complex of Grb2 bound to Tie2, SOS1
References, PMID: 11191051, 7478529, 8479541
Next: step 6
Leads on, in another pathway, to: RAS GEFs promote RAS nucleotide exchange (in RAF/MAP kinase cascade)

Step 6: Sos-mediated nucleotide exchange of Ras (Tie2 receptor:Grb2:Sos)
Inputs: p21 RAS:GDP [plasma membrane] + GTP [cytosol]
Outputs: GDP [cytosol] + p21 RAS:GTP [plasma membrane]
Catalysed by: SOS-1 bound to Tie2:Grb2 [plasma membrane], guanyl-nucleotide exchange factor activity (active unit: SOS1)
Sos-1 bound to Grb2:Tie2 complex promotes the exchange of inactive Ras-GDP to active Ras-GTP (Boriack-Sjodin et al.1998, Khan et al. 2004).
Where:
  p21 RAS:GDP = complex of GDP, mature p21 RAS
  mature p21 RAS = any of S-Farn-Me-PalmS KRAS4A, S-Farn-Me PalmS NRAS, S-Farn-Me-2xPalmS HRAS, S-Farn-Me KRAS4B
  S-Farn-Me-PalmS KRAS4A: with S-farnesyl-L-cysteine methyl ester at 186, S-palmitoyl-L-cysteine at 180
  S-Farn-Me PalmS NRAS: with S-farnesyl-L-cysteine methyl ester at 186, S-palmitoyl-L-cysteine at 181
  S-Farn-Me-2xPalmS HRAS: with S-farnesyl-L-cysteine methyl ester at 186, S-palmitoyl-L-cysteine at 181, S-palmitoyl-L-cysteine at 184
  S-Farn-Me KRAS4B: with S-farnesyl-L-cysteine methyl ester at 185
  p21 RAS:GTP = complex of GTP, mature p21 RAS
References, PMID: 25371820, 9690470

Step 7: Interaction of Tie2 and Dok-2
Inputs: ANGPT1:p-5Y,S119-TEK [plasma membrane] + DOK2 [cytosol]
Outputs: Tie2 and Dok-2 complex [plasma membrane]
Dok-2 is a member of a docking proteins class, termed the DOK family. The DOK family members are characterized by an N-terminal pleckstrin homology (PH) domain followed by a central PTB domain and a proline- and tyrosine-rich C-terminal tail. Dok-2 is recruited to activated Tie2 via its PTB domain, which results in its subsequent tyrosine phosphorylation, thereby establishing binding sites for the small GTPase-activating protein for Ras, p120RasGAP (RasGAP) and the adapter protein Nck. The binding of DOK to the receptor leads to Nck recruitment and subsequent phosphorylation. Binding of Pak to Nck follows. this brings about the Ang-1-dependent phosphorylation of Pak in endothelial cells.
Where:
  Tie2 and Dok-2 complex = complex of ANGPT1:p-5Y,S119-TEK, DOK2
References, PMID: 9764820, 12665569, 11689432

Step 8: Interaction of Tie2 and Grb14
Inputs: ANGPT1:p-5Y,S119-TEK [plasma membrane] + Grb14 [cytosol]
Outputs: Tie2 and Grb14 complex [plasma membrane]
Grb14 is also one of the signaling partners of Tie2. The SH2 domain of Grb2 mediates binding to Tie2. It binds residues Y816, Y1108 and Y1113 respectively, in the C-terminal tail region of Tie2/Tek.
Where:
  Tie2 and Grb14 complex = complex of Grb14, ANGPT1:p-5Y,S119-TEK
References, PMID: 11607834, 10521483

Step 9: Interaction of Tie2 and p85 of PI3K
Inputs: PI3K [cytosol] + ANGPT1:p-5Y,S119-TEK [plasma membrane]
Outputs: p85 bound to Tie2 [plasma membrane]
The p85 subunit of phosphatidylinositol 3-kinase (PI3-kinase) associates with Tie2, most likely at phosphotyrosine 1102. This association leads on to the activation of Akt/PKB, a process linked to cell survival and antiapoptosis, and that may in part account for Tie2's role in vascular growth and maintenance.
Where:
  PI3K = complex of PI3K-catalytic subunit, PI3K-regulatory subunit
  PI3K-catalytic subunit = any of PIK3CA, PIK3CB
  PI3K-regulatory subunit = any of PIK3R1, PIK3R2
  p85 bound to Tie2 = complex of PI3K, ANGPT1:p-5Y,S119-TEK
References, PMID: 10521483, 9632797

Step 10: Interaction of Tie2 and Shp2
Inputs: ANGPT1:p-5Y,S119-TEK [plasma membrane] + PTPN11 [cytosol]
Outputs: pTie2 and SHP2 complex [plasma membrane]
Shp2 interact with Tyr816 in the juxtamembrane region and Tyr1108 and Tyr1113, respectively, in the C-terminal tail region of Tie2/Tek.
Where:
  pTie2 and SHP2 complex = complex of ANGPT1:p-5Y,S119-TEK, PTPN11
References, PMID: 9764820, 10521483

Step 11: Interaction of Tie2 and Shc1
Inputs: ANGPT1:p-5Y,S119-TEK [plasma membrane] + SHC1(1-583) [cytosol]
Outputs: ANGPT1:p-5Y,S119-TEK:SHC1 [plasma membrane]
ShcA, an SH2-containing adapter protein, acts as a scaffold for the assembly of signaling proteins involved in the activation of the Ras-MAPK pathway, and potentially other signaling pathways.
ShcA is one of the binding partners of endogenous Tie2 receptor on vascular endothelial cells. After Tie2 stimulation by Ang-1 interaction, ShcA associates with Tie2 and becomes tyrosine-phosphorylated. ShcA interacts with the cytoplasmic domain of Tie2 and Y1102 of Tie2 was identified as the primary binding site for the SH2 domain of ShcA. ShcA leads to a reduction of tyrosine phosphorylation of p85 subunit of PI3-kinase and is involved in the inhibition of endothelial cell migration and survival.
Where:
  ANGPT1:p-5Y,S119-TEK:SHC1 = complex of ANGPT1:p-5Y,S119-TEK, SHC1(1-583)
References, PMID: 14665640

Step 12: Interaction of Tie2 and Grb7
Inputs: ANGPT1:p-5Y,S119-TEK [plasma membrane] + GRB7 [cytosol]
Outputs: Tie2:Grb7 complex [plasma membrane]
Grb7 was initially identified as an EGF receptor binding protein and thereafter many binding partners have been reported. Grb7 interacts with Tie2/Tek in a phosphotyrosine-dependent manner through its SH2 domain.
Where:
  Tie2:Grb7 complex = complex of ANGPT1:p-5Y,S119-TEK, GRB7
References, PMID: 11607834, 10521483

Step 13: Interaction of Tie2 and Ang4
Inputs: TEK [plasma membrane] + ANGPT4 [extracellular region]
Outputs: ANGPT4:TEK [plasma membrane]
Ang4 represents a third protein of the Ang family that binds to the Tie2 receptor. The mouse Ang3 and human Ang4 are interspecies orthologs. Ang4 acts as an activating ligand and induces phosphorylation in Tie2.
Where:
  ANGPT4:TEK = complex of TEK, ANGPT4
References, PMID: 11969368, 10051567, 15284220

Step 14: Interaction of Tie2 with Ang2
Inputs: TEK [plasma membrane] + ANGPT2 [extracellular region]
Outputs: ANGPT2:TEK [plasma membrane]
The major ligands for Tie2 are Ang1 and Ang2. Ang1 has been considered as the primary activating ligand of Tie2 whereas role of Ang2 remains controversial. Ang2 acts as stimulating in some studies and inhibiting in others. The activity of Ang2 is concentration dependent. Ang2 possesses similar receptor affinity to Ang1 and they both share the same binding site on Tie2. The Ang2 fibrinogen domain is solely responsible for receptor recognition and binding, the coiled-coil motif mediates its oligomerization.
Where:
  ANGPT2:TEK = complex of TEK, ANGPT2
References, PMID: 16895971, 15893672

Participating genes (18): ANGPT1, ANGPT2, ANGPT4, DOK2, GRB14, GRB2, GRB7, HRAS, KRAS, NRAS, PIK3CA, PIK3CB, PIK3R1, PIK3R2, PTPN11, SHC1, SOS1, TEK